Pathway figure: When fat goes down, prostate cancer is on the ropes
Paper: When fat goes down, prostate cancer is on the ropes. Giorgia Zadra, et al. Mol Cell Oncol. 2019;6(3):1595308. PMC6512936, F1
Text mining of the figure suggests these Homo sapiens genes: FASN, AR

Caption: Therapeutic effects of FASN inhibition.The FASN inhibitor IPI-9119 (IPI) induces a metabolic reprogramming that affects lipid synthesis and membrane composition resulting in the induction of ER stress response [i.e., Protein kinase R (PKR)-like endoplasmic reticulum kinase (PERK) arm]. This is associated with global protein synthesis and more specifically AR pathway deregulation. Precision medicine approaches to select the best candidates for treatment can be based on metabolic imaging (e.g., 11C-acetate) or DNA sequencing to identify genetic alterations that induce dependence on de-novo lipid synthesis. The PET/computerized tomography fused image included in the figure was kindly provided by Prof. Umar Mahmood (Massachusetts General Hospital, Boston, MA). Black arrows indicate metastatic sites. AR = androgen receptor, AR-V7 = androgen receptor, splicing variant V7, ER = endoplasmic reticulum, FASN = fatty acid synthase, mCRPC = metastatic castration-resistant prostate cancer, PET = positron emission tomography.
